MNXR121064: 3-oxocholest-4-en-26-oate--CoA ligase

Reaction: (25R)-3-oxocholest-4-en-26-oate + ATP + CoA = diphosphate + (25R)-3-oxocholest-4-en-26-oyl-CoA + AMP
Mass and charge balanced.
Compounds:
- (25R)-3-oxocholest-4-en-26-oate (MNXM100988; chebi:71570), C27H41O3, charge -1, SMILES C[C@H](CCC[C@@H](C)[C@H]1CC[C@H]2[C@@H]3CCC4=CC(=O)CC[C@]4(C)[C@H]3CC[C@]12C)C(=O)[O-]
- ATP (MNXM3; chebi:30616), C10H12N5O13P3, charge -4, SMILES NC1=NC=NC2=C1N=CN2[C@@H]1O[C@H](COP(=O)([O-])OP(=O)([O-])OP(=O)([O-])[O-])[C@@H](O)[C@H]1O
- CoA (MNXM727276; chebi:57287), C21H32N7O16P3S, charge -4, SMILES CC(C)(COP(=O)([O-])OP(=O)([O-])OC[C@H]1O[C@@H](N2C=NC3=C2N=CN=C3N)[C@H](O)[C@@H]1OP(=O)([O-])[O-])[C@@H](O)C(=O)NCCC(=O)NCCS
- diphosphate (MNXM11; chebi:33019), HO7P2, charge -3, SMILES [H]OP(=O)([O-])OP(=O)([O-])[O-]
- (25R)-3-oxocholest-4-en-26-oyl-CoA (MNXM163944; chebi:146202), C48H72N7O18P3S, charge -4, SMILES C[C@H](CCC[C@@H](C)[C@H]1CC[C@H]2[C@@H]3CCC4=CC(=O)CC[C@]4(C)[C@H]3CC[C@]12C)C(=O)SCCNC(=O)CCNC(=O)[C@H](O)C(C)(C)COP(=O)([O-])OP(=O)([O-])OC[C@H]1O[C@@H](N2C=NC3=C2N=CN=C3N)[C@H](O)[C@@H]1OP(=O)([O-])[O-]
- AMP (MNXM728294; chebi:456215), C10H12N5O7P, charge -2, SMILES NC1=NC=NC2=C1N=CN2[C@@H]1O[C@H](COP(=O)([O-])[O-])[C@@H](O)[C@H]1O
EC numbers: 6.2.1.42 (3-oxocholest-4-en-26-oate--CoA ligase)

The same reaction in each source database:
- MetaCyc RXN-17650: (25R)-3-oxocholest-4-en-26-oate + ATP + coenzyme A => (25R)-3-oxocholest-4-en-26-oyl-CoA + AMP + diphosphate
- ModelSEED rxn47095: ATP + CoA + (25R)-3-oxo-4-cholesten-26-oate = PPi + AMP + H+ + (25R)-3-oxocholest-4-en-26-oyl-CoA
